Organism: Homo sapiens

Regulation collected from pathway and interaction resources:
1. Signalling regulators without a cited paper, each activates [this gene product]: IFNA1, IFNB1 [Wang]
2. AR (Androgen receptor) regulates transcription of [this gene product] [HTRIdb; PMID 20610535]
3. CREB5 (Cyclic AMP-responsive element-binding protein 5) induces transcription of [this gene product] [SIGNOR, TRRUST, DoRothEA confidence D; PMID 21132541]
4. STAT1 (Signal transducer and activator of transcription 1-alpha/beta) induces transcription of [this gene product] [ARACNe-GTEx, DoRothEA-A, ENCODE-proximal, KEGG, ORegAnno, PAZAR, DoRothEA confidence A; PMID 9781817]
5. Transcription factors without a cited paper, each regulates transcription of [this gene product]: IRF9 [ARACNe-GTEx, HOCOMOCO, JASPAR, KEGG, DoRothEA confidence B]; STAT2 [ARACNe-GTEx, ENCODE-proximal, HOCOMOCO, KEGG, ReMap, DoRothEA confidence A]
6. hsa-miR-125b targets the mRNA of [this gene product] [miRTarBase; PMID 32209695]
7. hsa-miR-221 targets the mRNA of [this gene product] [miRTarBase; PMID 32209695]
8. Binding partners, no direction known: DAXX [HINT, HPRD, Lit-BM-17; PMID 11716541, 25447205]; [this gene product] [DIP, HINT, HPRD, HuRI, InnateDB, IntAct, Lit-BM-17; PMID 20428112, 25295396, 21962517, 25447205, 28548099, 9060610, 9735310, 25416956, 32296183]; PIAS1 [HINT, Lit-BM-17; PMID 11716541, 25447205]; SUMO1 [HINT, Lit-BM-17; PMID 11716541, 25447205]; TRPC1 [HPRD, SPIKE, TRIP; PMID 15757897, 17145710]; TRPC3 [HPRD, SPIKE, TRIP; PMID 15757897, 17145710]; TRPC4 [HPRD, SPIKE, TRIP; PMID 15757897, 17145710]; TRPC5 [HPRD, SPIKE, TRIP; PMID 15757897, 17145710]; TRPC7 [HPRD, SPIKE, TRIP; PMID 15757897, 17145710]

Intercellular roles and location: intracellular

Target: MX1
Identifier: P20591
Protein name: Interferon-induced GTP-binding protein Mx1